BICRA: pathway-derived functional interactions
Reactome functional interaction network. Organism: Homo sapiens.

- BICRA is functionally linked, without direction, to [same complex, shared input] ACTB, ACTL6A, BCL7A, BCL7B, BCL7C, BRD9, SMARCA2, SMARCA4, SMARCC1, SMARCC2, SMARCD1, SMARCD2, SMARCD3, SS18, SS18L1.